PQQ (pyrroloquinoline-quinone) reduced form (cpd30040) in ModelSEED biochemistry

Formed in:
- Ethanol + PQQ (Pyrroloquinoline-quinone) oxidized form <=> 2 H+ + Acetaldehyde + PQQ (pyrroloquinoline-quinone) reduced form (rxn34195)
- PQQ (Pyrroloquinoline-quinone) oxidized form <=> PQQ (pyrroloquinoline-quinone) reduced form (rxn35236)